Sgf29 H3K4me3 reading recruits SAGA H3 HAT writer
GO-CAM causal activity model. Organism: Schizosaccharomyces pombe.

Activities in causal order:
1. histone H3K4 trimethyltransferase activity, enabled by set1 [direct assay: PMID 15550243]
   occurs in: chromatin [PMID 15550243]
   part of: transcription initiation-coupled chromatin remodeling [PMID 15550243]
   provides input for step 2 (sgf29 histone H3K4me3 reader activity) [direct assay: PMID 15550243]

2. histone H3K4me3 reader activity, enabled by sgf29 (part of SAGA complex) [direct assay: PMID 26401015]
   input: hht3 [PMID 26401015]
   occurs in: chromatin [PMID 26401015]
   part of: transcription initiation-coupled chromatin remodeling [PMID 26401015]
   directly positively regulates (+) step 5 (gcn5 histone H3K9 acetyltransferase activity) [direct assay: PMID 26401015]; step 4 (gcn5 histone H3K18 acetyltransferase activity) [direct assay: PMID 26401015]; step 3 (gcn5 histone H3K23 acetyltransferase activity) [direct assay: PMID 26401015]

3. histone H3K23 acetyltransferase activity, enabled by gcn5 (part of SAGA complex) [direct assay: PMID 26401015]
   occurs in: chromatin [PMID 26401015]
   part of: transcription initiation-coupled chromatin remodeling [PMID 26401015]

4. histone H3K18 acetyltransferase activity, enabled by gcn5 (part of SAGA complex) [direct assay: PMID 26401015]
   occurs in: chromatin [PMID 26401015]
   part of: transcription initiation-coupled chromatin remodeling

5. histone H3K9 acetyltransferase activity, enabled by gcn5 (part of SAGA complex) [direct assay: PMID 26401015]
   occurs in: chromatin [PMID 26401015]
   part of: transcription initiation-coupled chromatin remodeling [PMID 26401015]

Gene products: gcn5, hht3, set1, sgf29